MNXR135196: reaction in the MetaNetX namespace

Reaction: Rhodopsin (MNXM734358) = Bathorhodopsin (MNXM735302)
Not balanced or not checked.

The same reaction in each source database:
- ModelSEED rxn06276: Rhodopsin = Bathorhodopsin
